The Mitolamban (Mtlbn) Family (TC 8.A.185)
==========================================

Transporter Classification Database family. Class 8: Accessory Factors Involved in Transport; subclass 8.A: Auxiliary transport proteins.

The Mitolamban (Mtlbn) Family Emerging evidence indicates that a subset of RNA molecules annotated as noncoding contain short open reading frames that code for small functional proteins called microproteins, which have largely been overlooked due to their small sizes. To search for cardiac-expressed microproteins, Makarewich et al. 2022 used a comparative genomics approach and identified mitolamban (Mtlbn) as a highly conserved 47-amino acid transmembrane protein that is abundantly expressed in the heart. Mtlbn localizes specifically to the inner mitochondrial membrane where it interacts with subunits of complex III of the electron transport chain and with mitochondrial respiratory supercomplexes. Genetic deletion of Mtlbn in mice altered complex III assembly dynamics and reduced complex III activity. Unbiased metabolomic analysis of heart tissue from Mtlbn knockout mice further revealed an altered metabolite profile consistent with deficiencies in complex III activity. Cardiac-specific Mtlbn overexpression in transgenic (TG) mice induced cardiomyopathy with histological, biochemical, and ultrastructural pathologic features that contribute to premature death. Metabolomic analysis and biochemical studies indicated that hearts from Mtlbn TG mice exhibited increased oxidative stress and mitochondrial dysfunction. These findings reveal Mtlbn as a cardiac-expressed inner mitochondrial membrane microprotein that contributes to mitochondrial electron transport chain activity through direct association with complex III and the regulation of its assembly and function (Makarewich et al. 2022).